Candidate Homo sapiens genes, from OCR of the figure and alias matching: HOTAIR, METTL14, BAX, TF
Candidate Mus musculus genes, from OCR of the figure and alias matching: Hotair, Mettl14, Bax, ras

Caption: The pro-apoptotic mechanisms of BBR in lung cancer. BBR increases the activity of the Bcl-2/Bax signaling pathway and inhibits the VEGF/NF-κB/AP-1 signaling pathway to enhance cell apoptosis (). BBR upregulates tumor suppressor genes (p21 and p53) mRNA and protein by inhibiting HDAC (). On the top of this, BBR can regulate the expression and interaction of HOTAIR and miR-34a-5p in human lung cancer cells, which significantly inhibits EMT and induces apoptosis (). In addition, BBR inhibits the cell proliferation by targeting PI3K/AKT and ROS/AMPK signaling pathways to activate apoptosis (; ).
Paper: Apoptosis Induction, a Sharp Edge of Berberine to Exert Anti-Cancer Effects, Focus on Breast, Lung, and Liver Cancer. Yi Zhu, et al. Front Pharmacol. 2022;13:803717. PMC8830521, F5
Pathway figure: Apoptosis Induction, a Sharp Edge of Berberine to Exert Anti-Cancer Effects, Focus on Breast, Lung, and Liver Cancer
